Pathway: L-leucine biosynthesis
Organism: Pyrococcus horikoshii (strain ATCC 700860 / DSM 12428 / JCM 9974 / NBRC 100139 / OT-3)

Class: Amino-acid biosynthesis

Sub-pathway: L-leucine from 3-methyl-2-oxobutanoate
Step 2 of 4: 3-isopropylmalate dehydratase large subunit, gene leuC (PH1726), UniProt O59391, EC 4.2.1.33
  (2R,3S)-3-isopropylmalate = (2S)-2-isopropylmalate [RHEA:32287]
  Cofactors: [4Fe-4S] cluster
  Evidence for the pathway: by sequence model
Step 2 of 4: 3-isopropylmalate dehydratase small subunit, gene leuD (PH1724), UniProt O59393, EC 4.2.1.33
  (2R,3S)-3-isopropylmalate = (2S)-2-isopropylmalate [RHEA:32287]
